GINsim logical model, repository karenunez/logical_model_tolDC: IL10_03jul2022


Species
- IL-10: symbol IL10; levels 0-1; fixed. IL-10 homodimers bind to the extracellular portion of the IL-10R receptor.
- IL10R: levels 0-1. After the union of IL-10 homodimers, the recruitment of Jak1 and its subsequent phosphorylation by the alpha chain is triggered, while Tyk2 is recruited and similarly phosphorylated by the beta chain.
- JAK1: levels 0-1. The phosphorylation of the Jak1-Tyk2 complex will mediate the phosphorylation of STAT3.
- Tyk2: levels 0-1. Phosphorylation of the Jak1/Tyk2 complex will mediate STAT3 phosphorylation..
- STAT3: levels 0-1. Once STAT3 is activated and phosphorylated, it causes a translocation of its homodimers to the nucleus where they bind to STAT binding elements and induce the expression of genes that respond to STAT3. These include suppressor of cytokine signaling 3 (SOCS-3), IL-1 receptor antagonist, transcription factors such as Bcl3.  It also inhibits the expression of genes that respond to IL-4 and IL-13 (il4 and il13 activate stat6) by suppressing STAT6 activation.
- NFkB: levels 0-1. Activates the transcription of genes that code for cytokines such as IL-1B and TNFa and is involved in the production of other inflammatory cytokines such as interferon gamma (IFN-g), IL-6, IL-2, and IL-8.
- STAT6: levels 0-1. STAT6 is able to downregulate IL-10 production and promote IL-12 production.
- TCF7L2: levels 0-1. Related with Wnt signaling.  Our pattern matching results identified TFBS of TFCP2L1, CEBPB and IRF8
- TFCP2L1: levels 0-1. STAT3 activates TFCP2L1
- IRF8: levels 0-1. ERK signaling IRF8 activation
- CEBPB: levels 0-1. Active in inflamatory response.
- GAL4: levels 0-1. Our pattern matching results identified TFBS of TFCP2L1 and CEBPB
- SOCS3: levels 0-1. SOCS-3 inhibits NFkB translocation into the nucleus and the associated induction of proinflammatory gene expression.  SOCS-3 also mediates Jak1 inhibition, resulting in feedback inhibition of the JAK1/Tyk2/STAT3 pathway  Other gene products that respond to STAT3 gene expression inhibit TLR4 signaling at the level of IRAK and TRAF6
- NFkBp50p50: levels 0-1. IL-10 promotes nuclear translocation of NF-kB-p50 / p50, promotes IL-10 expression in association with Bcl3. NFKB is thought to be activated by an IL10 receptor signaling pathway.
- IL1RN: levels 0-1. IL-1RN is a decoy protein that binds to the IL-1 receptor, blocking proinflammatory signaling normally initiated by IL-1β binding to this receptor
- IL1R: levels 0-1. Once IL-1 binds to IL-1R, it triggers a cascade of kinases that produce a strong proinflammatory signal that leads to NFκB activation..
- Bcl3: levels 0-1. Together with NFkBp50p50 it will promote the expression of IL-10. It has been seen that it inhibits the expression of TNF-a by inhibiting NFkBNFkB
- INFsig: levels 0-1. The production of proinflammatory cytokines (IL-1b, IL-6, tumor necrosis factor alpha) and the expression of both MHC II and costimulatory molecules (CD80, CD83, CD86) are increased.
- IL12: levels 0-1. PRO INFLAMATORY CYTOKINE
- IL6: levels 0-1. PRO INFLAMATORY CYTOKINES
- TNF: levels 0-1. PRO INFLAMATORY CYTOKINES
- IL10_gene: levels 0-1. Inhibits TH1 cell differentiation by reducing IL2, IL12, and INFg, limits effector T cell function by suppressing TNFa, IL1B, and IL6.
- C1QA: levels 0-1. ANTI-INFLAMATORY
- THBS1: levels 0-1. ANTI-INFLAMATORY
- CCR5: levels 0-1. CHEMOKINES
- CCR7: levels 0-1. CHEMOKINES
- CXCR4: levels 0-1. CHEMOKINES
- CCL22: levels 0-1. CHEMOKINES
- CXCL1: levels 0-1. CHEMOKINES
- ALDH2: levels 0-1. METABOLIC CONTROL
- ICOSLG: levels 0-1. IMMUNOMODULATORY MOLECULES
- CTLA4: levels 0-1. IMMUNOMODULATORY MOLECULES
- IL1B: levels 0-1. PRO INFLAMATORY CYTOKINES
- CD80: levels 0-1. DC MATURATION
- CD86: levels 0-1. DC MATURATION
- HLA_DR: levels 0-1
- IDO1: levels 0-1. METABOLIC CONTROL
- HMOX1: levels 0-1. METABOLIC CONTROL
- ARG1: levels 0-1. METABOLIC CONTROL
- CCL18: levels 0-1. CHEMOKINES
- BTLA: levels 0-1. IMMUNOMODULATORY MOLECULES
- PDCD1: levels 0-1. IMMUNOMODULATORY MOLECULES
- ERK: levels 0-1. MAP kinases, also known as extracellular signal-regulated kinases (ERKs), act as an integration point for multiple biochemical signals, and are involved in a wide variety of cellular processes such as proliferation, differentiation, transcription regulation and development.
- FASLG: levels 0-1. IMMUNOMODULATORY MOLECULES
- CD40: levels 0-1. DC MATURATION
- IRF4: levels 0-1. Homogeneous differential gene expression across the datasets, identifying 53 genes with a combined p-value<10^5 which we deemed to be characteristic of tolDC. Downregulated Genes: IRF4, CD1A, CD1E, CD1B, CD1C.
- CD1C: levels 0-1. Homogeneous differential gene expression across the datasets, identifying 53 genes with a combined p-value<10^5 which we deemed to be characteristic of tolDC. Downregulated Genes: IRF4, CD1A, CD1E, CD1B, CD1C.
- CD1E: levels 0-1. Homogeneous differential gene expression across the datasets, identifying 53 genes with a combined p-value<10^5 which we deemed to be characteristic of tolDC. Downregulated Genes: IRF4, CD1A, CD1E, CD1B, CD1C.
- CD1B: levels 0-1. Homogeneous differential gene expression across the datasets, identifying 53 genes with a combined p-value<10^5 which we deemed to be characteristic of tolDC. Downregulated Genes: IRF4, CD1A, CD1E, CD1B, CD1C.
- CD1A: levels 0-1. Homogeneous differential gene expression across the datasets, identifying 53 genes with a combined p-value<10^5 which we deemed to be characteristic of tolDC. Downregulated Genes: IRF4, CD1A, CD1E, CD1B, CD1C.

Logical rules
- IL10R: level 1 if IL10; otherwise 0
   inputs: IL-10 (activates)
   PMID 29616018
- JAK1: level 1 if IL10R and not SOCS3; otherwise 0
   inputs: SOCS3 (inhibits), IL10R (activates)
   PMID 29616018
- Tyk2: level 1 if IL10R; otherwise 0
   inputs: IL10R (activates)
   PMID 29616018
- STAT3: level 1 if Tyk2 or JAK1; otherwise 0
   inputs: JAK1 (activates), Tyk2 (activates)
   PMID 29616018
- NFkB: level 1 if IL1R and not Bcl3; otherwise 0
   inputs: Bcl3 (inhibits), IL1R (activates)
- STAT6: level 1 if not STAT3; otherwise 0
   inputs: STAT3 (inhibits)
- TCF7L2: level 1 if TFCP2L1 and not CEBPB and not IRF8; otherwise 0
   inputs: CEBPB (inhibits), TFCP2L1 (activates), IRF8 (inhibits)
- TFCP2L1: level 1 if STAT3; otherwise 0
   inputs: STAT3 (activates)
- IRF8: level 1 if ERK; otherwise 0
   inputs: ERK (activates)
- CEBPB: level 1 if NFkB; otherwise 0
   inputs: NFkB (activates)
- GAL4: level 1 if TFCP2L1 and not CEBPB; otherwise 0
   inputs: CEBPB (inhibits), TFCP2L1 (activates)
- SOCS3: level 1 if STAT3; otherwise 0
   inputs: STAT3 (activates)
- NFkBp50p50: level 1 if IL10; otherwise 0
   inputs: IL-10 (activates)
   PMID 29686676
- IL1RN: level 1 if STAT3; otherwise 0
   inputs: STAT3 (activates)
   PMID 29616018
- IL1R: level 1 if not IL1RN; otherwise 0
   inputs: IL1RN (inhibits)
- Bcl3: level 1 if STAT3; otherwise 0
   inputs: STAT3 (activates)
   PMID 29686676
- INFsig: level 1 if NFkB; otherwise 0
   inputs: NFkB (activates)
   PMID 29616018
- IL12: level 1 if STAT6 and not TFCP2L1 and not GAL4 and not TCF7L2; otherwise 0
   inputs: TFCP2L1 (inhibits), GAL4 (inhibits), TCF7L2 (inhibits), STAT6 (activates)
- IL6: level 1 if CEBPB and not TFCP2L1 and not TCF7L2 and not GAL4; otherwise 0
   inputs: CEBPB (activates), TFCP2L1 (inhibits), GAL4 (inhibits), TCF7L2 (inhibits)
- TNF: level 1 if CEBPB and IRF8 and not TFCP2L1; otherwise 0
   inputs: CEBPB (activates), TFCP2L1 (inhibits), IRF8 (activates)
- IL10_gene: level 1 if NFkBp50p50 and Bcl3 and not STAT6; otherwise 0
   inputs: TFCP2L1 (activates), NFkBp50p50 (activates), Bcl3 (activates), TCF7L2 (activates), STAT6 (inhibits)
- C1QA: level 1 if TFCP2L1 and GAL4 and TCF7L2; otherwise 0
   inputs: TFCP2L1 (activates), GAL4 (activates), TCF7L2 (activates)
- THBS1: level 1 if CEBPB and not TFCP2L1 and not GAL4; otherwise 0
   inputs: CEBPB (inhibits), TFCP2L1 (activates), GAL4 (activates)
- CCR5: level 1 if TFCP2L1 and not CEBPB; otherwise 0
   inputs: CEBPB (inhibits), TFCP2L1 (activates)
- CCR7: level 1 if TFCP2L1 and not CEBPB; otherwise 0
   inputs: CEBPB (inhibits), TFCP2L1 (activates), GAL4 (activates), TCF7L2 (activates)
- CXCR4: level 1 if GAL4; otherwise 0
   inputs: GAL4 (activates)
- CCL22: level 1 if not CEBPB and TFCP2L1 and TCF7L2; otherwise 0
   inputs: CEBPB (inhibits), TFCP2L1 (activates), TCF7L2 (activates)
- CXCL1: level 1 if TFCP2L1 and TCF7L2 and not IRF8; otherwise 0
   inputs: TFCP2L1 (activates), TCF7L2 (activates), IRF8 (inhibits)
- ALDH2: level 1 if TFCP2L1 and GAL4; otherwise 0
   inputs: TFCP2L1 (activates), GAL4 (activates)
- ICOSLG: level 1 if TFCP2L1 and GAL4; otherwise 0
   inputs: TFCP2L1 (activates), GAL4 (activates)
- CTLA4: level 1 if TFCP2L1 and GAL4 and not IRF8; otherwise 0
   inputs: TFCP2L1 (activates), GAL4 (activates), IRF8 (inhibits)
- IL1B: level 1 if CEBPB and not TFCP2L1 and not TCF7L2 and not GAL4; otherwise 0
   inputs: CEBPB (activates), TFCP2L1 (inhibits), GAL4 (inhibits), TCF7L2 (inhibits)
- CD80: level 1 if CEBPB and not TCF7L2; otherwise 0
   inputs: CEBPB (activates), TCF7L2 (inhibits)
- CD86: level 1 if CEBPB and not TCF7L2; otherwise 0
   inputs: CEBPB (activates), TCF7L2 (inhibits)
- HLA_DR: level 1 if CEBPB and not GAL4 and not TCF7L2; otherwise 0
   inputs: CEBPB (activates), GAL4 (inhibits), TCF7L2 (inhibits)
- IDO1: level 1 if TCF7L2 and not CEBPB; otherwise 0
   inputs: CEBPB (inhibits), TCF7L2 (activates)
- HMOX1: level 1 if GAL4 and not IRF8; otherwise 0
   inputs: GAL4 (activates), IRF8 (inhibits)
- ARG1: level 1 if TCF7L2 and not CEBPB; otherwise 0
   inputs: CEBPB (inhibits), TCF7L2 (activates)
- CCL18: level 1 if not IRF8; otherwise 0
   inputs: CEBPB (inhibits), TCF7L2 (activates), IRF8 (inhibits)
- BTLA: level 1 if TCF7L2 and not CEBPB; otherwise 0
   inputs: CEBPB (inhibits), TCF7L2 (activates)
- PDCD1: level 1 if TCF7L2; otherwise 0
   inputs: TCF7L2 (activates)
- ERK: level 1 if not IL10 and not SOCS3; otherwise 0
   inputs: IL-10 (inhibits), SOCS3 (inhibits)
- FASLG: level 1 if not CEBPB; otherwise 0
   inputs: CEBPB (inhibits)
- CD40: level 1 if GAL4 and TCF7L2; otherwise 0
   inputs: GAL4 (activates), TCF7L2 (activates)
- IRF4: level 1 if not GAL4 and not TFCP2L1 and not TCF7L2; otherwise 0
   inputs: TFCP2L1 (inhibits), GAL4 (inhibits), TCF7L2 (inhibits)
- CD1C: level 1 if not TFCP2L1 and not TCF7L2; otherwise 0
   inputs: TFCP2L1 (inhibits), TCF7L2 (inhibits)
- CD1E: level 1 if CEBPB and not TFCP2L1; otherwise 0
   inputs: CEBPB (activates), TFCP2L1 (inhibits)
- CD1B: level 1 if CEBPB and IRF8 and not GAL4; otherwise 0
   inputs: CEBPB (activates), GAL4 (inhibits), IRF8 (activates)
- CD1A: level 1 if not GAL4 and not TFCP2L1; otherwise 0
   inputs: TFCP2L1 (inhibits), GAL4 (inhibits)